Evidence for Immune Response, Axonal Dysfunction and Reduced Endocytosis in the Substantia Nigra in Early Stage Parkinson’s Disease
Evidence for Immune Response, Axonal Dysfunction and Reduced Endocytosis in the Substantia Nigra in Early Stage Parkinson’s Disease. Anke A. Dijkstra, et al. PLoS One. 2015;10(6):e0128651. PMC4472235, F3

In Braak alpha-synuclein 1 and 2, minimal cell loss is observed along with decreased endocytosis and anterograde trafficking, and increased immune response and microglial activation. In addition, we observed down regulation of mRNA levels of the upstream regulators in mTOR pathway. In Braak alpha-synuclein 3 and 4, a steep decline in cell loss and increase in alpha-synuclein pathology is observed together disturbed regulation of protein production and apoptosis of the nigral dopaminergic cells. In Braak alpha-synuclein 5 and 6 compared to controls, severe cell loss and alpha-synuclein aggregation is observed []. At this advanced stage, alterations in pathways related to dopaminergic signaling and immune response are still observed.
